Caption: The structure of G protein-coupled receptors and downstream signal transduction pathways. It shows that the agonist binds to activate the receptor by inducing a conformational change in the transmembrane domain (TM6, blue). The activated receptor binds to a variety of intracellular signaling proteins, including G proteins (light purple), and GRKs (light orange), that are active (yellow) and inactive (dark orange). The coupling of heterotrimer G proteins to the receptor initiates nucleotide exchange, and then the G proteins dissociate into the Gα, Gβ and Gγ subunits. Both subunits regulate different downstream effector proteins. The GTP-bound Gα subunit regulates the activity of adenylate cyclase (AC, dark purple), whilst the Gβ and γ subunits interact with the g-protein-coupled internal rectifying potassium channel (GIRK, represented by cylindrical TM, green). The G protein-mediated signaling pathway is terminated by GTP hydrolysis and the recombination of Gα with Gβ and γ to form inactive heterotrimers. Activation of the receptor also leads to phosphorylation of GRKs and subsequent coupling of statin. Statin-coupled receptors lead to desensitization and statin-mediated activation of downstream effector proteins, such as mitogen-activated protein kinases (MAPKs) or SRC kinases. Statin activation also promotes receptor internalization into the endosome and subsequent degradation or circulation into the plasma membrane.
Paper: Specifically Targeted Transport of Plasma Membrane Transporters: From Potential Mechanisms for Regulating Cell Health or Disease to Applications. Yeqing He, et al. Membranes (Basel). 2021 Oct;11(10):736. PMC8538571, F3
Pathway figure: Specifically Targeted Transport of Plasma Membrane Transporters: From Potential Mechanisms for Regulating Cell Health or Disease to Applications
